A KEGG ortholog group

Reactions catalysed:
* 4-Hydroxyphenylacetate + Oxygen + NADH + H+ <=> 3,4-Dihydroxyphenylacetate + NAD+ + H2O (R02698)
* 3-Hydroxyphenylacetate + Oxygen + NADH + H+ <=> 3,4-Dihydroxyphenylacetate + NAD+ + H2O (R03299)

Pathways:
* Tyrosine metabolism (map00350)
* Metabolic pathways (map01100)
* Microbial metabolism in diverse environments (map01120)
* Degradation of aromatic compounds (map01220)

Functional classification:
* Enzymes > 1. Oxidoreductases > 1.14  Acting on paired donors, with incorporation or reduction of molecular oxygen > 1.14.14  With reduced flavin or flavoprotein as one donor, and incorporation of one atom of oxygen into the other donor > 1.14.14.9  this ortholog

Name of this ortholog: 4-hydroxyphenylacetate 3-monooxygenase
KEGG ortholog K00483
Symbol: hpaB
EC: 1.14.14.9

Genes in model organisms:
* Bacillus subtilis subsp. subtilis 168: yoaI
* Pseudomonas aeruginosa PAO1: hpaA

Cross-references:
* COG: COG2368
* GO: 0052881

References:
* Xun L and Sandvik ER. Characterization of 4-hydroxyphenylacetate 3-hydroxylase (HpaB) of Escherichia coli as a reduced flavin adenine dinucleotide-utilizing monooxygenase. Appl Environ Microbiol 66:481-6 (2000) doi:10.1128/AEM.66.2.481-486.2000
